Ppp3ca: innate immunity interactions
Curated in InnateDB. Organism: Mus musculus.

- FKBP1A interacts with Ppp3ca (physical association). anti tag coimmunoprecipitation, fibroblast, embryonic fibroblast cell line, PMID 12510191
- FKBP8 interacts with Ppp3ca (physical association). anti tag coimmunoprecipitation, fibroblast, embryonic fibroblast cell line, PMID 12510191
- Nfatc3 physically interacts with Ppp3ca (physical interaction). pull down, PMID 11509611